N-Acylneuraminate (cpd00459) in ModelSEED biochemistry

formula C10H15NO9R, charge -1, mass 294.0; SMILES *C(=O)N[C@H]1[C@H]([C@H](O)[C@H](O)CO)OC(O)(C(=O)[O-])C[C@@H]1O

Synonyms: 5-alkanamido-3,5-dideoxy-D-glycero-D-galacto-non-2-ulopyranosonate; N-acylneuraminate cation; an N-acylneuraminate

KEGG C00591; ChEBI 60073

Formed in:
- H2O + N-Acylneuraminate 9-phosphate <=> Phosphate + N-Acylneuraminate (rxn01890, EC 3.1.3.29)
- H2O + CMP-N-acylneuraminate <=> CMP + H+ + N-Acylneuraminate (rxn01891, EC 3.1.4.40)
- H2O + a CMP-N-acyl-beta-neuraminate <=> CMP + H+ + N-Acylneuraminate (rxn49333)
Consumed in:
- CTP + N-Acylneuraminate <=> PPi + CMP-N-acylneuraminate (rxn01892, EC 2.7.7.43)
- CTP + N-Acylneuraminate <=> PPi + a CMP-N-acyl-beta-neuraminate (rxn48677)